A KEGG ortholog group

Functional classification:
KEGG Orthology (KO) > Not Included in Pathway or Brite > Unclassified: metabolism > Enzymes with EC numbers
Enzymes > 3. Hydrolases > 3.1  Acting on ester bonds > 3.1.3  Phosphoric-monoester hydrolases > 3.1.3.85  this ortholog

Name of this ortholog: glucosyl-3-phosphoglycerate phosphatase
KEGG ortholog K22306
Symbol: gpgP
EC: 3.1.3.85

Genes in model organisms:
Mycobacterium tuberculosis H37Rv: gpgP

Cross-references:
COG: COG0406

References:
Mendes V et al. Mycobacterium tuberculosis Rv2419c, the missing glucosyl-3-phosphoglycerate phosphatase for the second step in methylglucose lipopolysaccharide biosynthesis. Sci Rep 1:177 (2011) PMID:22355692
